AHR: innate immunity interactions
Curated in InnateDB. Organism: Homo sapiens.

AHR interacts with SNAI2 (physical association; SNAI2 dna). anti bait coimmunoprecipitation, epithelial cell, palate, PMID 26971374
AHR interacts with SNAI2 (physical association; SNAI2 dna). chromatin immunoprecipitation assay, epithelial cell, palate, PMID 26971374
AHR physically interacts with ARNT (physical interaction). coimmunoprecipitation, monocyte, histiocytic lymphoma cell, PMID 17823304; pull down, PMID 8384309; two hybrid, PMID 7628454; pull down, PMID 7628454; pull down, PMID 19390533; two hybrid, PMID 7488247; two hybrid, PMID 9887096; two hybrid, PMID 9704006
AHR physically interacts with IL8 (physical interaction; IL8 dna). electrophoretic mobility supershift assay, monocyte, histiocytic lymphoma cell, PMID 17823304
AHR physically interacts with RELB (physical interaction). coimmunoprecipitation, monocyte, histiocytic lymphoma cell, PMID 17823304
Complex of 3 interactors (physical association; CCL1 dna). electrophoretic mobility supershift assay, monocyte, histiocytic lymphoma cell, PMID 17900530
Complex of 3 interactors (physical association; CXCL13 dna). electrophoretic mobility supershift assay, monocyte, histiocytic lymphoma cell, PMID 17823304; electrophoretic mobility supershift assay, monocyte, histiocytic lymphoma cell, PMID 17900530
Complex of 3 interactors (physical association; IRF3 dna). electrophoretic mobility supershift assay, monocyte, histiocytic lymphoma cell, PMID 17900530
Complex of 3 interactors (physical association; TNFSF13B dna). electrophoretic mobility supershift assay, monocyte, histiocytic lymphoma cell, PMID 17823304; electrophoretic mobility supershift assay, monocyte, histiocytic lymphoma cell, PMID 17900530